cyclic di-GMP phosphodiesterase
KEGG ortholog K07814
EC: 3.1.4.-

## Functional classification
KEGG Orthology (KO) > Not Included in Pathway or Brite > Unclassified: metabolism > Enzymes with EC numbers

## Genes in model organisms
Pseudomonas aeruginosa PAO1: PA4781
Synechocystis sp. PCC 6803: sll1624, slr2100

## Cross-references
COG: COG3437

## References
Stelitano V et al. C-di-GMP hydrolysis by Pseudomonas aeruginosa HD-GYP phosphodiesterases: analysis of the reaction mechanism and novel roles for pGpG. PLoS One 8:e74920 (2013) doi:10.1371/journal.pone.0074920
Miner KD and Kurtz DM Jr. Active Site Metal Occupancy and Cyclic Di-GMP Phosphodiesterase Activity of Thermotoga maritima HD-GYP. Biochemistry 55:970-9 (2016) doi:10.1021/acs.biochem.5b01227
